A compound

Properties
Formula: C3H6O3
Exact mass: 90.0317
Mol weight: 90.08

Reactions
this compound + NAD+ <=> 3-Oxopropanoate + NADH + H+ (R01608, EC 1.1.1.59)
3-Hydroxypropionyl-CoA + Orthophosphate + ADP <=> this compound + CoA + ATP (R03157, EC 6.2.1.-)
this compound + CoA <=> 3-Hydroxypropionyl-CoA + H2O (R03158, EC 3.1.2.4)
3-Hydroxypropionyl-CoA + Diphosphate + AMP <=> this compound + CoA + ATP (R09286, EC 6.2.1.36)
this compound + NADP+ <=> 3-Oxopropanoate + NADPH + H+ (R09289, EC 1.1.1.298, 1.1.1.-)
S,S-Dimethyl-beta-propiothetin + H2O <=> Dimethyl sulfide + this compound (R13452)
Propenoyl-CoA <=> this compound (R13455)
this compound <=> 3-Oxopropanoate (R13457)

Pathways
Pyrimidine metabolism (map00240)
beta-Alanine metabolism (map00410)
Propanoate metabolism (map00640)
Carbon fixation pathways in prokaryotes (map00720)
Sulfur metabolism (map00920)
Metabolic pathways (map01100)
Microbial metabolism in diverse environments (map01120)
Carbon metabolism (map01200)
Sulfur cycle (map01320)

Modules
Malonate semialdehyde pathway, propanoyl-CoA => acetyl-CoA (M00013)
Hydroxypropionate-hydroxybutylate cycle (M00375)
3-Hydroxypropionate bi-cycle (M00376)
Pyrimidine degradation, uracil => this compound (M00939)
Dimethylsulfoniopropionate (DMSP) degradation, cleavage pathway, DMSP => acetyl-CoA (M00991)
Dimethylsulfoniopropionate (DMSP) degradation, cleavage pathway, DMSP => acrylate => acetyl-CoA (M00992)

Classification
Compounds with biological roles > Organic acids > Carboxylic acids > Hydroxycarboxylic acids

Name of this compound: 3-Hydroxypropanoate
KEGG compound C01013
Also called: 3-Hydroxypropanoic acid; 3-Hydroxypropionate; 3-Hydroxypropionic acid; Hydracrylic acid

Cross-references
CAS: 503-66-2
PubChem: 4258
ChEBI: 16510 33404
PDB-CCD: 3OH[PDBj]
J-GLOBAL: J6.213H
